# ATP-dependent RNA helicase TDRD9
KEGG ortholog K18408
Symbol: TDRD9
EC: 5.6.2.5

[Diseases]
Spermatogenic failure (H01282)

[Functional classification]
KEGG Orthology (KO) > Brite Hierarchies > Protein families: genetic information processing > Chromosome and associated proteins
Enzymes > 3. Hydrolases > 3.6  Acting on acid anhydrides > 3.6.4  Acting on acid anhydrides to facilitate cellular and subcellular movement > 3.6.4.13  RNA helicase
Chromosome and associated proteins > Eukaryotic type > Gene silencing > piRNA pathway

[Genes in model organisms]
Homo sapiens (human): TDRD9
Mus musculus (house mouse): Tdrd9
Drosophila melanogaster (fruit fly): spn-E
Rattus norvegicus (rat): Tdrd9
Danio rerio (zebrafish): tdrd9

[References]
Shoji M et al. The TDRD9-MIWI2 complex is essential for piRNA-mediated retrotransposon silencing in the mouse male germline. Dev Cell 17:775-87 (2009) doi:10.1016/j.devcel.2009.10.012
Lim AK and Kai T. Unique germ-line organelle, nuage, functions to repress selfish genetic elements in Drosophila melanogaster. Proc Natl Acad Sci U S A 104:6714-9 (2007) doi:10.1073/pnas.0701920104
